Organism: Homo sapiens

Regulation collected from pathway and interaction resources:
- MYC (Myc proto-oncogene protein) activates [this gene product] [SPIKE; PMID 17093053]
- PLK1 (Serine/threonine-protein kinase PLK1) acts on [this gene product] [HPRD, PhosphoPoint; PMID 11205743]
- Signalling regulators without a cited paper, each inhibits [this gene product]: SNCA [Wang]
- STAT3 (Signal transducer and activator of transcription 3) induces transcription of [this gene product] [TRRUST, DoRothEA confidence D; PMID 24627483]
- Transcription factors without a cited paper, each induces transcription of [this gene product]: ETS1 [PAZAR, TFactS, DoRothEA confidence D]; GABPA, SP1 [TFactS]
- Small molecules without a cited paper, each acts on [this gene product]: 11556711, 25183872, 387447 [CancerDrugsDB]
- Binding partners, no direction known: LSM1 [HPRD, HuRI, IntAct, SPIKE; PMID 15231747, 32296183, 17145710]; POMP [HINT, HPRD, IntAct, Lit-BM-17, SPIKE, Wang; PMID 14733938, 15944226, 17948026, 35271311, 38600324, 17189198, 20980621]; PSMA1 [HINT, HPRD, Lit-BM-17, Macrophage, Wang; PMID 14733938, 25599644, 33961781, 38600324, 12376572, 26186194, 9419215]; PSMA2 [HINT, HPRD, Lit-BM-17, Macrophage, SPIKE, Wang; PMID 12376572, 14733938, 15887188, 33961781, 35271311, 19193609, 20980621, 9419215, 17145710]; PSMA3 [HINT, HPRD, Lit-BM-17, Macrophage, SPIKE, Wang; PMID 14733938, 17948026, 38600324, 9419215, 17145710]; PSMA4 [Macrophage, Wang; PMID 9419215]; PSMA5 [HINT, Macrophage, Wang; PMID 25599644, 26133119, 27342858, 27428775, 27493187, 27791164, 28292943, 28541292, 29636472, 30479383, 31292253, 31473102, 32134919, 32783951, 33961781, 34548400, 34702852, 34711951, 35264557, 35271311, 35477760, 35858375, 38097652, 38600324, 9419215]; PSMA6 [Lit-BM-17, Macrophage, Wang; PMID 17948026, 9419215]; PSMA7 [HINT, Macrophage, Wang; PMID 25599644, 26133119, 27342858, 27428775, 27493187, 27791164, 28292943, 28541292, 29636472, 30479383, 31292253, 31473102, 32134919, 32783951, 33961781, 34548400, 34702852, 34711951, 35264557, 35477760, 35858375, 38097652, 38600324, 9419215]; PSMB1 [HINT, HPRD, IntAct, Lit-BM-17, Macrophage, SPIKE, Wang; PMID 14733938, 17506986, 17948026, 25599644, 26133119, 27342858, 27428775, 27493187, 27791164, 28292943, 28541292, 29636472, 30479383, 31292253, 31473102, 32134919, 32783951, 33961781, 34548400, 34702852, 34711951, 35264557, 35271311, 35477760, 35858375, 38097652, 38600324, 9419215, 17145710]; PSMB2 [HINT, IntAct, Lit-BM-17, Macrophage, SPIKE, Wang; PMID 14733938, 17948026, 25599644, 26133119, 27342858, 27428775, 27493187, 27791164, 28292943, 28541292, 29636472, 30479383, 31292253, 31473102, 32134919, 32783951, 33961781, 34548400, 34702852, 34711951, 35264557, 35477760, 35858375, 38097652, 38600324, 9419215, 17145710]; PSMB3 [HINT, HPRD, IntAct, Lit-BM-17, Macrophage, SPIKE, Wang; PMID 14733938, 17948026, 25599644, 26133119, 27342858, 27428775, 27493187, 27791164, 28541292, 29636472, 30479383, 31292253, 31473102, 32134919, 32783951, 33961781, 34548400, 34702852, 35477760, 35858375, 38097652, 38600324, 9419215, 17145710]; PSMB4 [HINT, IntAct, Lit-BM-17, Macrophage, SPIKE, Wang; PMID 17948026, 25599644, 33961781, 38600324, 26186194, 9419215]; PSMB6 [HINT, Lit-BM-17, Macrophage, Wang; PMID 17948026, 25599644, 38600324, 11745344, 9419215]; PSMB7 [HINT, HPRD, IntAct, Lit-BM-17, Macrophage, SPIKE, Wang; PMID 14733938, 17948026, 20723761, 25599644, 32134919, 33961781, 38600324, 26186194, 9419215, 17145710]; PSMB8 [Macrophage, Wang; PMID 9419215]; PSMB9 [BioGRID, HINT, Wang; PMID 10816564, 30833792, 33961781]; PSMC1 [Macrophage, Wang; PMID 9620878, 9741626]; PSMC2 [Macrophage, Wang; PMID 9620878, 9741626]; PSMC3 [Macrophage, Wang; PMID 9620878, 9741626]; PSMC4 [Macrophage, Wang; PMID 9620878, 9741626]; PSMC5 [Macrophage, Wang; PMID 9620878, 9741626]; PSMC6 [Macrophage, Wang; PMID 9620878, 9741626]; PSMD1 [Macrophage, Wang; PMID 9620878, 9741626]; PSMD11 [Macrophage, Wang; PMID 9620878, 9741626]; PSMD13 [Macrophage, Wang; PMID 9620878, 9741626]; PSMD2 [Macrophage, Wang; PMID 15653075, 9620878, 9741626]; PSMD3 [Macrophage, Wang; PMID 9620878, 9741626]; PSMD4 [Macrophage, Wang; PMID 9620878, 9741626]; PSMD5 [Macrophage, Wang; PMID 9620878, 9741626]
- Binding partners, no direction known: PSMD6 [HINT, Macrophage, SPIKE, Wang; PMID 17353931, 35271311, 9620878, 9741626, 17145710]; PSMD7 [Macrophage, Wang; PMID 9620878, 9741626]; PSMD8 [Macrophage, Wang; PMID 9620878, 9741626]; PSME1 [Macrophage, Wang; PMID 15653075]; PSME2 [Macrophage, Wang; PMID 15653075]; PSME4 [HINT, Wang; PMID 33961781, 35271311]; TRAF6 [CancerCellMap, HINT, HPRD, InnateDB, NetPath, SPIKE, Wang; PMID 14743216, 17353931, 17145710]; UCHL5 [HINT, Wang; PMID 18922472, 19615732, 35271311]

Intercellular roles and location: intracellular, receptor
NetPath pathways: Tumor necrosis factor (TNF) alpha

Target: PSMB5
Identifier: P28074
Protein name: Proteasome subunit beta type-5